MNXR167429: reaction in the MetaNetX namespace

Reaction: reduced [NADPH--hemoprotein reductase] (MNXM1090405) + 19-oxo-androst-4-ene-3,17-dione (MNXM733932) + O2 (MNXM735438) = oxidized [NADPH--hemoprotein reductase] (MNXM1090406) + formate (MNXM39) + estrone (MNXM734122) + H2O (WATER)
Not balanced or not checked.
Compounds:
- reduced [NADPH--hemoprotein reductase] (MNXM1090405; rheaG:11964)
- 19-oxo-androst-4-ene-3,17-dione (MNXM733932; chebi:799), C19H24O3, charge 0, SMILES C[C@]12CC[C@H]3[C@@H](CCC4=CC(=O)CC[C@@]43C=O)[C@@H]1CCC2=O
- O2 (MNXM735438; chebi:15379), O2, charge 0, SMILES O=O
- oxidized [NADPH--hemoprotein reductase] (MNXM1090406; rheaG:11965)
- formate (MNXM39; chebi:15740), CHO2, charge -1, SMILES [H]C(=O)[O-]
- estrone (MNXM734122; chebi:17263), C18H22O2, charge 0, SMILES C[C@]12CC[C@@H]3C4=C(C=C(O)C=C4)CC[C@H]3[C@@H]1CCC2=O
- H2O (WATER; mnx:WATER), H2O, charge 0, SMILES [H]O[H]

The same reaction in each source database:
- Rhea 38207: 19-oxo-androst-4-ene-3,17-dione + reduced [NADPH--hemoprotein reductase] + O2 = estrone + formate + oxidized [NADPH--hemoprotein reductase] + H2O + 2 H(+)
